Type: protein
Organism: Homo sapiens

Targets:
[this protein] up-regulates NOTCH (protein family) by binding. PMID 12370315
[this protein] up-regulates NOTCH2 by binding. PMID 12370315
[this protein] up-regulates NOTCH3 by binding. PMID 12370315
[this protein] up-regulates NOTCH4 by binding. PMID 12370315

Regulator: MAML3
Identifier: Q96JK9
Protein name: Mastermind-like protein 3